Compound: k-Strophanthoside
KEGG compound C08881
Also called: Strophanthidin 3-diglucosylcymarose

[Properties]
Formula: C42H64O19
Exact mass: 872.4042
Mol weight: 872.94

[Classification]
Lipids > ST  Sterol lipids > ST01 Sterols > ST0112 Cardanolides and derivatives
Phytochemical compounds > Terpenoids > Steroids > Cardanolide
Glycosides > O-glycosides > Cardiac glycosides

[Cross-references]
CAS: 33279-57-1
PubChem: 11074
KNApSAcK: C00003638
NIKKAJI: J17.827F
